2,3-dichlorophenol + AH2 = 3-chlorophenol + chloride + A + H(+)
Rhea reaction RHEA:86739

Left side:
- 2,3-dichlorophenol: CHEBI:747280; formula C6H4Cl2O, charge 0
- AH2 [hydrogen donor]: CHEBI:17499; formula H2R, charge 0; SMILES [H]*[H]
Right side:
- 3-chlorophenol: CHEBI:38855; formula C6H5ClO, charge 0
- chloride: CHEBI:17996; formula Cl, charge -1; SMILES [Cl-]
- A [hydrogen acceptor]: CHEBI:13193; formula R, charge 0; SMILES *
- H(+) [hydron]: CHEBI:15378; formula H, charge 1; SMILES [H+]
Status: approved, chemically balanced.
Cross-references: MetaCyc RXN-10115

Enzymes curated in Swiss-Prot (1 proteins, 1 organisms):
- Desulfitobacterium dehalogenans (strain ATCC 51507 / DSM 9161 / JW/IU-DC1): cprA, ortho-chlorophenol reductive dehalogenase (Q9XD04; physiological direction left-to-right; experimental; PMID:10400648)

Literature: PMID:10400648
